RCC1: innate immunity interactions
Curated in InnateDB. Organism: Homo sapiens.

- RNF2 interacts with RCC1 (physical association). anti bait coimmunoprecipitation, epithelial cell, prostate gland, PMID 24457600; affinity chromatography technology, PMID 24457600
- SUZ12 interacts with RCC1 (physical association). anti bait coimmunoprecipitation, epithelial cell, prostate gland, PMID 24457600; affinity chromatography technology, PMID 24457600